iIS312: Extracellular exchange
Organism: Trypanosoma cruzi Dm28c
45 reactions.

Boundary reactions, extracellular space, both ways: H2O; CO2; Ammonium; O2; L-Glutamine; L-Arginine; Urea; L-Phenylalanine; L-Isoleucine; L-Histidine; L-Valine; L-Leucine; L-Lysine; D-Alanine; Ergosterol; L-Serine; Uracil; L-Methionine; L-Cysteine; L-Asparagine; Choline; Citrate; Reduced glutathione; Hydrogen sulfide; Nicotinate; Nicotinamide; Myo-Inositol; Ammonia; Guanine; Deoxyribose; Thymine; Hypoxanthine.

Boundary reactions, extracellular space, enters the system: L-Proline; L-Glutamate; L-Threonine; B DASH D DASH glucose c; A DASH D DASH glucose c; L-Aspartate; Phosphate.

Boundary reactions, extracellular space, leaves the system: Glycerol; Glycine; H+; L-Alanine; Succinate; Acetate.